Relations of Homo sapiens ZNF205 in Comparative Toxicogenomics Database, through Pathway Commons

ZNF205 is affected by amiodarone [PMID 19774075]; aristolochic acid A [PMID 33212167]; butanal [PMID 26079696]; caffeine [PMID 35688186]; doxorubicin [PMID 29803840]; gallic acid [PMID 34408198]; valproic acid [PMID 29154799].